Mir186 (MGI:MGI:2676850)
Organism: Mus musculus
Type: Gene Ontology causal activity model

Annotated activities:
- Mir186 has mRNA 3'-UTR binding [mutant phenotype: PMID 26710318]
- Mir186 acts causally upstream of or within negative regulation of gene expression [mutant phenotype: PMID 26710318]
- Mir186 acts causally upstream of or within miRNA-mediated gene silencing by inhibition of translation (occurs in heart; input Rbfox2) [direct assay: PMID 32109384]